salubrinal
Sus scrofa, Comparative Toxicogenomics Database, MeSH C496827

Salubrinal results in increased phosphorylation of protein:
- EIF2A (PMID 17464326)
